Regulon: ExuR regulon
Organism: Serratia proteamaculans 568
Source: RegPrecise 3
Regulator type: Transcription factor
Regulation mode: repressor
Size: 9 genes in 7 operons
Method: comparative genomics reconstruction; positions are relative to the first gene's start codon
Biological process: Galacturonate utilization
Effector: Galacturonate
Regulator family: GntR/Others
Regulator locus tag: Spro_4323
Regulog: ExuR - Enterobacteriales

Regulated operons:
- uxaC-uxaA. Site: AAATTGGTGTGATAACTTT at -70 (score 6.2). Genes: uxaC (Spro_4321): Uronate isomerase (EC 5.3.1.12); uxaA (Spro_4320): Altronate hydrolase (EC 4.2.1.7).
- exuT. Site: AAATCTGTATGACAAGTTA at -157 (score 5.6). Genes: exuT (Spro_4322): Hexuronate transporter.
- exuR. Site: TAAGTGGTATAACAAATCC at -57 (score 5.8). Genes: exuR (Spro_4323): D-galacturonate transcriptional repressor, GntR family.
- lfaR. Site: TAATTGGACTGATAAATCT at -196 (score 4.8). Genes: lfaR (Spro_3600): putative transcriptional regulator, LacI family.
- lfaT-lfaA. Site: GAATTGGTATACCAACTTT at -209 (score 5.2). Genes: lfaT (Spro_3599): Putative MFS superfamily hexuronate transporter; lfaA (Spro_3598): Alpha-glucosidase (EC 3.2.1.20).
- uxuB. Site: AAACTGGTCTGATAACTTC at -64 (score 5.3). Genes: uxuB (Spro_3239): D-mannonate oxidoreductase (EC 1.1.1.57).
- uxuA. Site: AATTTGGTATAACAAGATT at -80 (score 5). Genes: uxuA (Spro_3238): Mannonate dehydratase (EC 4.2.1.8).
